Organism: Rattus norvegicus
Source: PhosphoSitePlus regulatory sites

Modified sites with a known effect (1):
- S425 phosphorylation: ERPYRREsEI_____ | function: molecular association, regulation | protein binding: DLG1 (disrupted) | PMID 11181181

Protein: Kcnj12 (potassium inwardly-rectifying channel, subfamily J, member 12)
Protein type: Membrane protein, integral; Membrane protein, multi-pass
UniProt: P52188
